EphA2 contributes to disruption of the blood-brain barrier in cerebral malaria
EphA2 contributes to disruption of the blood-brain barrier in cerebral malaria. Thayer K. Darling, et al. PLoS Pathog. 2020 Jan;16(1):e1008261. PMC6991964, F8

The breakdown of the blood-brain barrier during blood-stage PbA infection begins with parasitized red blood cells (pRBCs) in the schizont stage traveling through the bloodstream and adhering to various receptors expressed on brain microvascular endothelial cells including EPCR, ICAM-1, and other unknown receptors that have yet to be identified (1). Signaling through these receptors leads to endothelial activation (2) and release of various pro-inflammatory cytokines and chemokines. The cytokine LT-α can act on proximal endothelial cells to induce upregulation of the receptor EphA2 (3) while TNF-α induces upregulation of ephrin-A1 ligand (4) which can be cleaved by metalloproteinases and released into the bloodstream (although this monomeric form is not believed to signal). Chemokines such as CXCL10 and CCL2 recruit circulating immune cells, including CD8+ T cells, to the brain to the site of inflammation (5). Upon entry into the brain microvasculature, CD8+ T cells expressing ephrin-A1 ligand bind to EphA2 expressed on brain endothelial cells leading to clustering and activation of EphA2. Forward signaling cascades from the EphA2 receptor lead to activation of the NFκB pathway (6) which results in various downstream consequences including disruption of endothelial cell junctions due to both internalization and shedding of different adherens and tight junction protein components (7). Once brain endothelial cell junctions are disrupted, contents of the vasculature can leak into the brain parenchyma (8) leading to vascular leakage, brain edema, and the development of other neurological symptoms associated with PbA infection. In the absence of EphA2 upregulation or activation (i.e. EphA2 deficiency, PbNK65 infection, therapeutic targeting), this endothelial junction disruption does not occur and the blood-brain barrier remains intact.

Automatic matches of the figure's words to Homo sapiens gene names (unchecked): CCL2, TNF, LTA, CDH5, ICAM1, EPHA2
